MNXR117917: 2-deoxy-scyllo-inosamine dehydrogenase

Reaction: NAD(P) + 2-deoxy-scyllo-inosamine = NAD(P)H + 3-amino-2,3-dideoxy-scyllo-inosose
Not balanced or not checked.
Compounds:
- NAD(P) (MNXM137; metacycM:NAD-P-OR-NOP), C21H25N7O14P2*, charge -1, SMILES [*]O[C@@H]1[C@H](O)[C@@H](COP(=O)([O-])OP(=O)([O-])OC[C@H]2O[C@@H]([N+]3=CC=CC(C(N)=O)=C3)[C@H](O)[C@@H]2O)O[C@H]1N1C=NC2=C(N)N=CN=C21
- 2-deoxy-scyllo-inosamine (MNXM6700; chebi:65003), C6H14NO4, charge 1, SMILES [NH3+][C@H]1C[C@@H](O)[C@H](O)[C@@H](O)[C@@H]1O
- NAD(P)H (MNXM162231; metacycM:NADH-P-OR-NOP), C21H26N7O14P2*, charge -2, SMILES [*]O[C@@H]1[C@H](O)[C@@H](COP(=O)([O-])OP(=O)([O-])OC[C@H]2O[C@@H](N3C=CCC(C(N)=O)=C3)[C@H](O)[C@@H]2O)O[C@H]1N1C=NC2=C1N=CN=C2N
- 3-amino-2,3-dideoxy-scyllo-inosose (MNXM8100; chebi:65002), C6H12NO4, charge 1, SMILES [NH3+][C@H]1CC(=O)[C@H](O)[C@@H](O)[C@@H]1O
EC numbers: 1.1.1.-; 1.1.1.329 (2-deoxy-scyllo-inosamine dehydrogenase)

The same reaction in each source database:
- MetaCyc RXN-13118: 2-deoxy-scyllo-inosamine + NAD(P)+ => 3-amino-2,3-dideoxy-scyllo-inosose + NAD(P)H + H+
- ModelSEED rxn23399 (2-deoxy-scyllo-inosamine dehydrogenase; RXN-13118.c): 2-Deoxy-scyllo-inosamine + NAD-P-OR-NOP = H+ + 2-Deoxy-3-keto-scyllo-inosamine + NADH-P-OR-NOP
